phytate degradation II

Organisms with evidence: Homo sapiens, Escherichia coli str. K-12 substr. MG1655
Source: MetaCyc

Reaction steps:
1. phytate + H2O => D-myo-inositol (1,2,3,4,5)-pentakisphosphate + phosphate (EC 3.1.3.62; RXN-10940)
   enzyme: inositol hexakisphosphate 6-phosphatase [Homo sapiens], encoded by MINPP1 (UNQ900/PRO1917); located in endoplasmic reticulum
   enzyme: D-myo-inositol hexakisphosphate phosphohydrolase [Escherichia coli], encoded by appA (b0980); located in periplasm (sensu Gram-negative Bacteria)
2. D-myo-inositol (1,2,3,4,5)-pentakisphosphate + H2O => D-myo-inositol (1,2,3,4) tetrakisphosphate + phosphate (EC 3.1.3.62; RXN-7301)
   enzyme: myo-inositol-pentakisphosphate phosphohydrolase, gene not recorded (protein multiple inositol-polyphosphate phosphatase)
3. D-myo-inositol (1,2,3,4) tetrakisphosphate + H2O => D-myo-inositol (1,2,3) trisphosphate + phosphate (EC 3.1.3.62; RXN-7302)
   enzyme: myo-inositol-tetrakisphosphate phosphohydrolase, gene not recorded (protein multiple inositol-polyphosphate phosphatase)
4. D-myo-inositol (1,2,3) trisphosphate + H2O => D-myo-inositol (1,2) bisphosphate + phosphate (EC 3.1.3.62; RXN-7250)
   enzyme: myo-inositol-triphosphate phosphohydrolase, gene not recorded (protein multiple inositol-polyphosphate phosphatase)
5. D-myo-inositol (1,2) bisphosphate + H2O => 1D-myo-inositol 2-monophosphate + phosphate (EC 3.1.3.62; RXN-7246)
   enzyme: myo-inositol-biphosphate phosphohydrolase, gene not recorded (protein phytase / 4-phytase)
6. D-myo-inositol (1,2,3,4) tetrakisphosphate + H2O => D-myo-inositol (2,3,4) trisphosphate + phosphate (EC 3.1.3.62; RXN-7303)
   enzyme: myo-inositol-(1,2,3,4) tetrakisphosphate phosphohydrolase, gene not recorded (protein multiple inositol-polyphosphate phosphatase)
   follows step 2
7. D-myo-inositol (2,3,4) trisphosphate + H2O => D-myo-inositol (2,4) bisphosphate + phosphate (EC 3.1.3.62; RXN-7304)
   enzyme: myo-inositol-(2,3,4) triphosphate phosphohydrolase, gene not recorded (protein multiple inositol-polyphosphate phosphatase)
8. D-myo-inositol (2,4) bisphosphate + H2O => 1D-myo-inositol 2-monophosphate + phosphate (EC 3.1.3.62; RXN-7305)
   enzyme: myo-inositol-(2,4) biphosphate phosphohydrolase, gene not recorded (protein multiple inositol-polyphosphate phosphatase)

Genes (2): MINPP1, appA

Identifier: PWY-4781
Pathway class: Phytate Degradation
Expected taxonomic range: Viridiplantae
Expected taxonomic range: Viridiplantae
